Curated lipid reactions of one Rattus norvegicus enzyme (SwissLipids):

- H2O + a 6-(N-acetyl-alpha-D-glucosaminyl)-1-phosphatidyl-1D-myo-inositol => acetate + a 6-(alpha-D-glucosaminyl)-1-phosphatidyl-1D-myo-inositol [RHEA:11661]

Together, these records describe Pigl (N-acetylglucosaminyl-phosphatidylinositol de-N-acetylase, O35790), Rattus norvegicus.